Ortholog: eyes absent homolog 3
KEGG ortholog K17621
Symbol: EYA3
EC: 3.1.3.48

## Functional classification
- KEGG Orthology (KO) > Brite Hierarchies > Protein families: metabolism > Protein phosphatases and associated proteins
- Enzymes > 3. Hydrolases > 3.1  Acting on ester bonds > 3.1.3  Phosphoric-monoester hydrolases > 3.1.3.48  protein-tyrosine-phosphatase
- Protein phosphatases and associated proteins > HAD phosphatases > EYAs

## Genes in model organisms
- Homo sapiens (human): EYA3
- Mus musculus (house mouse): Eya3
- Rattus norvegicus (rat): Eya3
- Danio rerio (zebrafish): eya3

## Cross-references
- GO: 0004725

## References
- Tadjuidje E and Hegde RS. The Eyes Absent proteins in development and disease. Cell Mol Life Sci 70:1897-913 (2013) PMID:22971774
- Ohto H et al. Cooperation of six and eya in activation of their target genes through nuclear translocation of Eya. Mol Cell Biol 19:6815-24 (1999) PMID:10490620
